Organism: Homo sapiens
Source: OmniPath curated transcription factor targets

Targets, with the resources that list them (4):
- ATF1 (activating transcription factor 1): CollecTRI, TRRUST; PMID 17565989
- STAT3 (signal transducer and activator of transcription 3): CollecTRI, TRRUST; PMID 16098628
- MUC1 (mucin 1, cell surface associated): CollecTRI, TRRUST; PMID 17717071
- ESR1 (estrogen receptor 1): CollecTRI, TRRUST; PMID 22174013

Transcription factor: PIAS3 (protein inhibitor of activated STAT 3)
